# 2,7-dihydroxy-4'-methoxyisoflavanone hydro-lyase (formononetin-forming)
KEGG reaction R07723

[Equation]
2,7-Dihydroxy-4'-methoxyisoflavanone <=> Formononetin + H2O

[Compounds]
- H2O (C00001, H2O)
- Formononetin (C00858, C16H12O4)
- 2,7-Dihydroxy-4'-methoxyisoflavanone (C16190, C16H14O5)

[Substrate-product pairs]
- Formononetin / 2,7-Dihydroxy-4'-methoxyisoflavanone (RC01632)

[Pathways]
- Isoflavonoid biosynthesis (map00943)

[Enzymes]
- 2-hydroxyisoflavanone dehydratase (EC 4.2.1.105)

[Orthologs]
- 2-hydroxyisoflavanone dehydratase (HIDH, K13258)
